Candidate Homo sapiens genes, from OCR of the figure and alias matching: TGFB1, LTBP1, ENG, THBS1, INHBA, FST, BMP4, NOG, SPP1, TGFBR2, RUNX2, BAMBI, RUNX3, SMAD1, SMAD6, SMAD5, SMAD9, SMAD3, SMAD2, SMAD7, SMAD4, LEF1, JAK1, STAT3, MAPK9, JUN, MAPK1, CREBBP, SKI, FOS

Paper: PMC2718437
Pathway figure: Gene Expression Changes during the Development of Acute Lung Injury Role of Transforming Growth Factor B
